atf6 (ZFIN:ZDB-GENE-041014-328)
GO-CAM causal activity model. Organism: Danio rerio.

Annotated activities:
- atf6 acts causally upstream of or within endoplasmic reticulum unfolded protein response [mutant phenotype: PMID 22917923]
- atf6 acts causally upstream of or within response to hypoxia [direct assay: PMID 25814654]